MNXR120944: chlorophyllide a 3(1)-hydratase

Reaction: 3-deacetyl-3-(1-hydroxyethyl)-bacteriochlorophyllide g = bacteriochlorophyllide g + H2O
Mass and charge balanced.
Compounds:
- 3-deacetyl-3-(1-hydroxyethyl)-bacteriochlorophyllide g (MNXM164221; metacycM:CPD-18887), C35H34MgN4O6, charge -2, SMILES C/C=C1/C2=N3C(=CC4=C(C(C)O)C(C)=C5C=C6[C@@H](C)[C@H](CCC(=O)[O-])C7=N6~[Mg]~3(N54)N3C(=C2)C(C)=C2C(=O)[C-](C(=O)OC)C7=C23)[C@@H]1C
- bacteriochlorophyllide g (MNXM730466; metacycM:CPD-18886), C35H32MgN4O5, charge -2, SMILES C=CC1=C2C=C3[C@H](C)/C(=C\C)C4=N3~[Mg]35N2C(=C1C)C=C1[C@@H](C)[C@H](CCC(=O)[O-])C(=N1~3)C1=C2C(=C(C)C(=C4)N25)C(=O)[C-]1C(=O)OC
- H2O (WATER; mnx:WATER), H2O, charge 0, SMILES [H]O[H]
EC numbers: 4.2.1.165 (chlorophyllide a 3(1)-hydratase)

The same reaction in each source database:
- MetaCyc RXN-17478: 3-deacetyl-3-(1-hydroxyethyl)-bacteriochlorophyllide g <= bacteriochlorophyllide g + H2O
